Category: autophagosome
Organism: Homo sapiens
Source: Ramilowski location, location

Members (11):
AMBRA1, FYCO1, GABARAP, GABARAPL1, GABARAPL2, NBR1, RAB23, SQSTM1, TBC1D25, TP53INP1, TP53INP2